MNXR164999: reaction in the MetaNetX namespace

Reaction: aldehydo-2-deoxy-D-ribose + hypoxanthine = 2'-deoxyinosine + H2O
Mass and charge balanced.
Compounds:
- aldehydo-2-deoxy-D-ribose (MNXM1371288; chebi:28816), C5H10O4, charge 0, SMILES O=CC[C@H](O)[C@H](O)CO
- hypoxanthine (MNXM732487; chebi:17368), C5H4N4O, charge 0, SMILES O=C1NC=NC2=C1NC=N2
- 2'-deoxyinosine (MNXM935; chebi:28997), C10H12N4O4, charge 0, SMILES O=C1NC=NC2=C1N=CN2[C@H]1C[C@H](O)[C@@H](CO)O1
- H2O (WATER; mnx:WATER), H2O, charge 0, SMILES [H]O[H]
EC numbers: 3.2.2.M2

The same reaction in each source database:
- MetaCyc RXN-20657: 2'-deoxyinosine + H2O => hypoxanthine + 2-deoxy-D-ribose
